Organism: Alteromonas macleodii 'Deep ecotype'
Source: RegPrecise 3
Regulator type: Transcription factor
Regulation mode: repressor
Size: 6 genes in 4 operons
Method: comparative genomics reconstruction; positions are relative to the first gene's start codon

Regulated operons:
Operon OLE1
  Site: AGCGAACAGATGTAAGCC at -30 (score 5.7)
  OLE1 (MADE_03581): Fatty acid desaturase (EC 1.14.19.1)
Operon plsC-rraB
  Site: ATCGGACAAGTGTACGCT at -121 (score 5.3)
  plsC (MADE_01586): 1-acyl-sn-glycerol-3-phosphate acyltransferase (EC 2.3.1.51)
  rraB (MADE_01585): Ribonuclease E inhibitor RraB
Operon desC-desB
  Sites: AGCTTACACTTGTGCGCT at -179 (score 5.8); AGCGTACAACTGTACGCT at -156 (score 6.3)
  desC (MADE_02772): Flavodoxin reductases (ferredoxin-NADPH reductases) family 1
  desB (MADE_02773): Acyl-CoA delta-9-desaturase, DesB
Operon hyIII
  Site: AGCGAACAAGTGTGCGCT at -126 (score 5.7)
  hyIII (MADE_03143): COG1272: Predicted membrane protein hemolysin III homolog

Regulon: FabR regulon
Biological process: Fatty acid biosynthesis
Effector: Unsaturated acyl-ACP; Unsaturated acyl-CoA
Regulator family: TetR
Regulator locus tag: MADE_03580
Regulog: FabR - Alteromonadales
